erythritol + NAD(+) = D-erythrulose + NADH + H(+)
Rhea reaction RHEA:48756

Left side:
- erythritol: CHEBI:17113; formula C4H10O4, charge 0; SMILES OC[C@@H](O)[C@@H](O)CO
- NAD(+) [NAD(1−)]: CHEBI:57540; formula C21H26N7O14P2, charge -1; SMILES NC(=O)c1ccc[n+]([C@@H]2O[C@H](COP(=O)([O-])OP(=O)([O-])OC[C@H]3O[C@@H](n4cnc5c(N)ncnc54)[C@H](O)[C@@H]3O)[C@@H](O)[C@H]2O)c1
Right side:
- D-erythrulose: CHEBI:16023; formula C4H8O4, charge 0; SMILES O=C(CO)[C@H](O)CO
- NADH [NADH(2−)]: CHEBI:57945; formula C21H27N7O14P2, charge -2; SMILES NC(=O)C1=CN([C@@H]2O[C@H](COP(=O)([O-])OP(=O)([O-])OC[C@H]3O[C@@H](n4cnc5c(N)ncnc54)[C@H](O)[C@@H]3O)[C@@H](O)[C@H]2O)C=CC1
- H(+) [hydron]: CHEBI:15378; formula H, charge 1; SMILES [H+]
Reaction SMILES (left to right): OC[C@@H](O)[C@@H](O)CO.NC(=O)C1=CC=C[N+]([C@@H]2O[C@H](COP(=O)([O-])OP(=O)([O-])OC[C@H]3O[C@@H](N4C=NC5=C4N=CN=C5N)[C@H](O)[C@@H]3O)[C@@H](O)[C@H]2O)=C1>>O=C(CO)[C@H](O)CO.NC(=O)C1=CN([C@@H]2O[C@H](COP(=O)([O-])OP(=O)([O-])OC[C@H]3O[C@@H](N4C=NC5=C4N=CN=C5N)[C@H](O)[C@@H]3O)[C@@H](O)[C@H]2O)C=CC1.[H+]
Status: approved, chemically balanced.
Gene Ontology function: GO:0004022 alcohol dehydrogenase (NAD+) activity
Cross-references: MetaCyc RXN-17763
Specific form of: a secondary alcohol + NAD(+) = a ketone + NADH + H(+) (RHEA:10740)

Enzymes curated in Swiss-Prot (1 proteins, 1 organisms):
- Mycolicibacterium smegmatis (strain ATCC 700084 / mc(2)155) (Mycobacterium smegmatis): eltD, Erythritol/L-threitol dehydrogenase (A0QXD8; experimental; PMID:26560079)

Literature: PMID:26560079
